Relations of Homo sapiens prostaglandin A1(1-) in Recon X, through Pathway Commons
Pathway Commons derived these pairs by rule from the database's reactions. Any PMIDs belong to those reactions, and may not test the pair.

prostaglandin A1(1-) is produced from S-(PGA1)-glutathione [PMID 9755286]; prostaglandin C1(1-) [PMID 234423]; prostaglandin E1(1-) [PMID 234423].
prostaglandin A1(1-) is used to produce S-(PGA1)-glutathione [PMID 9755286]; prostaglandin C1(1-) [PMID 234423]; prostaglandin E1(1-) [PMID 234423].
prostaglandin A1(1-) reacts with glutathionate(1-) [PMID 9755286].